Reaction: Caspase-3 cleaved-XIAP complex <-> pool (SABIO-RK)

Homo sapiens: enzyme, CASP3 (P42574), XIAP (P98170). Source: Mathematical modeling identifies inhibitors of apoptosis as mediators of positive feedback and bistability (PMID 16978046).
  Caspase-3 cleaved-XIAP complex => pool